# CUDC-101
Type: chemical
Organism: Homo sapiens
Identifier: CID:24756910

Targets:
CUDC-101 (chemical) down-regulates the activity of EGFR by chemical inhibition. PMID 20143778
CUDC-101 (chemical) down-regulates EGFR by chemical inhibition. Other
CUDC-101 (chemical) down-regulates the activity of ERBB2 by chemical inhibition. PMID 20143778
CUDC-101 (chemical) down-regulates ERBB2 by chemical inhibition. Other
CUDC-101 (chemical) down-regulates the activity of HDAC1 by chemical inhibition. PMID 20143778
CUDC-101 (chemical) down-regulates the activity of HDAC10 by chemical inhibition. PMID 20143778
CUDC-101 (chemical) down-regulates the activity of HDAC2 by chemical inhibition. PMID 20143778
CUDC-101 (chemical) down-regulates the activity of HDAC3 by chemical inhibition. PMID 20143778
CUDC-101 (chemical) down-regulates the activity of HDAC4 by chemical inhibition. PMID 20143778
CUDC-101 (chemical) down-regulates the activity of HDAC5 by chemical inhibition. PMID 20143778
CUDC-101 (chemical) down-regulates the activity of HDAC6 by chemical inhibition. PMID 20143778
CUDC-101 (chemical) down-regulates the activity of HDAC8 by chemical inhibition. PMID 20143778
CUDC-101 (chemical) down-regulates the activity of HDAC9 by chemical inhibition. PMID 20143778